Organism: Burkholderia mallei (strain NCTC 10229)

Sub-pathway: NAD(+) from deamido-NAD(+) (ammonia route)
Step 1 of 1: NH(3)-dependent NAD(+) synthetase, gene nadE (BMA10229_0698), UniProt A2RXU4, EC 6.3.1.5
  deamido-NAD(+) + NH4(+) + ATP = AMP + diphosphate + NAD(+) + H(+) [RHEA:21188]
  Evidence for the pathway: by sequence model

Sub-pathway: iminoaspartate from L-aspartate (dehydrogenase route)
Step 1 of 1: L-aspartate dehydrogenase, gene nadX (BMA10229_0588), UniProt A2RXI5, EC 1.4.1.21
  L-aspartate + NADP(+) + H2O = oxaloacetate + NH4(+) + NADPH + H(+) [RHEA:11784]
  L-aspartate + NAD(+) + H2O = oxaloacetate + NH4(+) + NADH + H(+) [RHEA:11788]
  Function: Specifically catalyzes the NAD or NADP-dependent dehydrogenation of L-aspartate to iminoaspartate.
  Evidence for the pathway: by sequence model

Sub-pathway: quinolinate from L-kynurenine
Step 2 of 3: Kynureninase, gene kynU (BMA10229_A2486), UniProt A2S925, EC 3.7.1.3
  L-kynurenine + H2O = anthranilate + L-alanine + H(+) [RHEA:16813]
  3-hydroxy-L-kynurenine + H2O = 3-hydroxyanthranilate + L-alanine + H(+) [RHEA:25143]
  Cofactors: pyridoxal 5'-phosphate
  Evidence for the pathway: by sequence model

Sub-pathway: quinolinate from iminoaspartate
Step 1 of 1: Quinolinate synthase, gene nadA (BMA10229_A1026), UniProt A2S4Z4, EC 2.5.1.72
  iminosuccinate + dihydroxyacetone phosphate => quinolinate + phosphate + 2 H2O + H(+) [RHEA:25888]
  Cofactors: [4Fe-4S] cluster
  Location: Cytoplasm
  Evidence for the pathway: by sequence model

Pathway: NAD(+) biosynthesis (cofactor biosynthesis) in Burkholderia mallei (strain NCTC 10229).
